MNXR162619: Sedoheptulose 7 phosphate isomerase

Reaction: D Glycero D manno heptose 7 phosphate (MNXM1093072) = D-sedoheptulose 7-phosphate (MNXM733314)
Not balanced or not checked.
Compounds:
- D Glycero D manno heptose 7 phosphate (MNXM1093072; biggM:gmh7p)
- D-sedoheptulose 7-phosphate (MNXM733314; chebi:57483), C7H13O10P, charge -2, SMILES O=C(CO)[C@@H](O)[C@H](O)[C@H](O)[C@H](O)COP(=O)([O-])[O-]

The same reaction in each source database:
- BiGG S7PI_1 (Sedoheptulose 7 phosphate isomerase): D Glycero D manno heptose 7 phosphate = Sedoheptulose 7-phosphate
